TnmK2, Iterative cofactorless dioxygenase (MITE MITE0000094; uniprot A0A125SA15, genpept AME18011.1)

Previously referenced retired MIBiG entry BGC0001378.

Reaction 1: dioxygenation
  COC1=CC(C)=C2C3C#CC=CC#CC1C2c1cc(O)c2c(c1N3)C(=O)c1ccccc1C2=O => COC(=O)C=C(C)C12OC13c1cc(O)c4c(c1NC2C#CC=CC#CC3O)C(=O)c1ccccc1C4=O
  reaction SMARTS: [#6:1]-[#8:2]-[#6:3]1-[#6:15]2-[#6:16]3-[#6:17]4:[#6:23](-[#7:24]-[#6:8](-[#6:9]#[#6:10]-[#6:11]=[#6:12]-[#6:13]#[#6:14]-2)-[#6:7]-3=[#6:5](-[#6:6])-[#6:4]=1):[#6:22]1-[#6:25](-[#6:27]2:[#6:32](-[#6:33](=[#8:34])-[#6:21]:1:[#6:19](-[#8:20]):[#6:18]:4):[#6:31]:[#6:30]:[#6:29]:[#6:28]:2)=[#8:26]>>[#8:34]=[#6:33]1-[#6:32]2:[#6:31]:[#6:30]:[#6:29]:[#6:28]:[#6:27]:2-[#6:25](-[#6:22]2:[#6:21]-1:[#6:19](:[#6:18]:[#6:17]1-[#6:16]34-[#8]-[#6:7]-3(-[#6:5](=[#6:4]-[#6:3](=[#8])-[#8:2]-[#6:1])-[#6:6])-[#6:8](-[#6:9]#[#6:10]-[#6:11]=[#6:12]-[#6:13]#[#6:14]-[#6:15]-4-[#8])-[#7:24]-[#6:23]:1:2)-[#8:20])=[#8:26]
  evidence: In vitro assay, Site-directed mutagenesis, Knock-out studies; doi:10.1038/s41589-023-01476-2

References: doi:10.1038/s41589-023-01476-2